Text mining of the figure suggests these Homo sapiens genes: HTT, APP, LRRK2, PINK1, BDNF, TF

Caption: The AD APP is a single-pass transmembrane protein that includes the 42-amino-acid Aβ (red). Aβ is liberated upon sequential cleavages of APP by β-secretase (bs) at the N-terminus of Aβ and γ-secretase at the C-terminus of Aβ; the latter cleavage is executed by presenilin-1 (PS1; an integral membrane protein that is the enzymatic component of the γ-secretase protein complex). An alternative cleavage of APP within the Aβ sequence by the α-secretase enzyme produces a secreted form of APP that is believed to play important roles in developmental and synaptic plasticity, and neuron survival. Whereas Aβ is normally cleared from the brain, in AD it self-aggregates to form oligomers and during this process ROS are generated and propagated to the cell membrane, resulting in lipid peroxidation, impairment of membrane ion (Na+ and Ca2+) transporters and excessive Ca2+ influx through glutamate receptor (NMDA) channels. In addition to increasing Aβ production, mutations in PS1 that cause AD perturb endoplasmic reticulum (ER) Ca2+, resulting in excessive Ca2+ release. Mitochondrial Ca2+ homoeostasis and energy production may be impaired in neurons in AD as the result of cellular Ca2+ overload and increased oxidative stress possibly involving direct actions of Aβ on mitochondrial membranes. The pathological scenario just described involves perturbations in signalling pathways normally involved in adaptive neuroplasticity, with glutamate signalling being a well-established example. Glutamate-induced Ca2+ is normally transient with the Ca2+ activating kinases such as CaMK and MAPK. The kinases in turn activate transcription factors (TF) that induce the expression of nuclear genes that encode proteins involved in effecting adaptive morphological and functional responses of the neurons. CREB is one such synaptic activity-responsive transcription factor that induces the expression of BDNF, a protein critically involved in synaptic plasticity and neuronal survival. The successive discoveries of genes-linked inherited forms of PD placed mitochondrial alterations at centre stage in the pathogenesis of PD, and also revealed novel proteins that regulate mitochondrial functional and structural plasticity. A feature of all cases of PD is the intracellular accumulation of α-synuclein, apparently as the result of impaired degradation by the proteasome. Parkin (an E3 ubiquitin ligase), DJ-1, PINK1 and LRRK2 have each been shown to modify mitochondrial function (ATP and ROS production), and some findings suggest that Parkin, PINK1 and LRRK2 also influence mitochondrial fission and fusion. PINK1 and DJ-1 may suppress intramitochondrial oxidative stress, whereas Parkin and DJ-1 inhibit the opening of mitochondrial permeability transition pores, thereby protecting neurons against apoptotic cell death that can be triggered by release of cytochrome c (CytC) from the mitochondria. Finally, in HD, mutant huntingtin (Htt) self-aggregates and impairs CREB-mediated transcription of BDNF, thereby compromising a pathway critical for neuronal plasticity and survival. See the text of this paper and the following references for additional information and discussion (; ; ; ; ; ).
Paper: Mitochondria and neuroplasticity. Aiwu Cheng, et al. ASN Neuro. 2010;2(5):e00045. PMC2949087, F5
Pathway figure: Mitochondria and neuroplasticity
